ETS domain-containing protein Elk_1 (ETS domain-containing protein Elk-1, ELK1, UniProt P19419)

Organism: Homo sapiens

Function
Transcription factor that binds to purine-rich DNA sequences. Forms a ternary complex with SRF and the ETS and SRF motifs of the serum response element (SRE) on the promoter region of immediate early genes such as FOS and IER2. Induces target gene transcription upon JNK-signaling pathway stimulation (By similarity).

Regulation
Protein kinase C complex activates (+) ETS domain-containing protein Elk_1
Mitogen-activated protein kinase 3 activates (+) ETS domain-containing protein Elk_1
ETS domain-containing protein Elk_1 activates (+) FOS,JUN Complex